Phosphorus Drug Metabolism Action Pathway (PW146766)

Organism: Homo sapiens
Category: Drug Action

Compounds and other labels in the diagram:
Phosphorus